30 reactions in ModelSEED biochemistry, ordered through shared intermediates.

1. Long-chain-aldehyde:NADP+ oxidoreductase (acyl-CoA-forming) (rxn06192): NADP + CoA + Long-chain aldehyde <=> NADPH + Long-chain acyl-CoA. EC 1.2.1.50
2. long-chain-primary-alcohol:NADP+ oxidoreductase (CoA-acylating) (rxn16312): 2 NADPH + 2 H+ + Long-chain acyl-CoA <=> 2 NADP + CoA + 1-Alcohol. EC 1.2.1.-
3. Hexadecanoic acid:fatty acid omega-hydroxylase (rxn16289): NADPH + O2 + H+ + Palmitate => H2O + NADP + 16-Hydroxypalmitate. EC 1.14.-.-, 1.14.13.-
4. feruloyl-CoA:16-hydroxypalmitate feruloyltransferase (rxn15971): Feruloyl-CoA + 16-Hydroxypalmitate <=> CoA + 16-Feruloyloxypalmitate. EC 2.3.1.188; dG'0 -1.3 +/- 0.6 kcal/mol (eQuilibrator)
5. oleate,NADPH:oxygen oxidoreductase (18-hydroxylating) (rxn16290): NADPH + O2 + H+ + Oleate => H2O + NADP + 18-Hydroxyoleate. EC 1.14.-.-
6. R09455 (rxn16293): 18-Hydroxyoleate => 2 H+ + 18-Oxooleate. EC 1.1.-.-; dG'0 -6.6 +/- 0.5 kcal/mol (eQuilibrator)
7. 18-Oxooleate:omega-oxo-fatty acid dehydrogenase (rxn16296): 18-Oxooleate => Octadec-9-ene-1,18-dioic-acid. EC 1.2.-.-
8. docosanoate,NADPH:oxygen oxidoreductase (22-hydroxylating) (rxn16292): NADPH + O2 + H+ + Docosanoate => H2O + NADP + 22-Hydroxydocosanoate. EC 1.14.-.-
9. R09456 (rxn16294): 22-Hydroxydocosanoate => 2 H+ + 22-Oxo-docosanoate. EC 1.1.-.-; dG'0 -6.6 +/- 0.5 kcal/mol (eQuilibrator)
10. R09459 (rxn16297): 22-Oxo-docosanoate => Docosanedioate. EC 1.2.-.-
11. oleate:lipid-hydroperoxide oxidoreductase (9,10-epoxidising) (rxn16302): Oleate + Lipid hydroperoxide <=> Alcohol + cis-9,10-Epoxystearic acid. EC 1.11.2.3
12. cis-9,10-epoxystearate,NADPH:oxygen oxidoreductase (18-hydroxylating) (rxn16291): NADPH + O2 + H+ + cis-9,10-Epoxystearic acid => H2O + NADP + 9,10-Epoxy-18-hydroxystearate. EC 1.14.-.-, 1.14.13.-
13. 9,10-epoxy-18-hydroxystearate hydrolase (rxn16304): H2O + 9,10-Epoxy-18-hydroxystearate <=> 9,10,18-Trihydroxystearate. EC 3.3.2.-; dG'0 3.8 +/- 0.7 kcal/mol (eQuilibrator)
14. aldehyde decarbonylase (rxn16308): Long-chain aldehyde <=> CO + RH. EC 4.1.99.5
15. R09467 (rxn16309): RH <=> Secondary alcohol
16. R09468 (rxn16310): Secondary alcohol <=> 2 H+ + Ketone
17. R09469 (rxn16311): Ketone <=> Diketone
18. Acyl-CoA:long-chain-alcohol O-acyltransferase (rxn06070): Acyl-CoA + Long-chain alcohol <=> CoA + Long-chain ester. EC 2.3.1.75
19. Wax-ester acylhydrolase (rxn06085): H2O + Wax ester <=> Long-chain alcohol + Long-chain carboxylate. EC 3.1.1.50
20. R09448 (rxn16286): 16-Hydroxypalmitate => 2 H+ + 16-Oxo-palmitate. EC 1.1.-.-; dG'0 -6.6 +/- 0.5 kcal/mol (eQuilibrator)
21. R09457 (rxn16295): 16-Oxo-palmitate => Hexadecanedioate. EC 1.2.-.-
22. 16-hydroxypalmitate,NADPH:oxygen oxidoreductase (10-hydroxylating) (rxn16298): NADPH + O2 + H+ + 16-Hydroxypalmitate => H2O + NADP + 10,16-Dihydroxyhexadecanoic acid. EC 1.14.-.-
23. 9,10-dihydroxystearate,NADPH:oxygen oxidoreductase (18-hydroxylating) (rxn16299): NADPH + O2 + H+ + 9,10-Dihydroxystearate => H2O + NADP + 9,10,18-Trihydroxystearate. EC 1.14.-.-
24. 9,10-dihydroxystearate,NADPH:oxygen oxidoreductase (18-hydroxylating) (rxn16300): NADPH + O2 + H+ + 9,10-Dihydroxystearic acid => H2O + NADP + 9,10,18-Trihydroxystearate. EC 1.14.-.-, 1.14.13.-
25. 9,10-dihydroxystearate,NADPH:oxygen oxidoreductase (18-hydroxylating) (rxn16301): NADPH + O2 + H+ + (9S,10S)-9,10-Dihydroxyoctadecanoate => H2O + NADP + 9,10,18-Trihydroxystearate. EC 1.14.-.-
26. 18-hydroxyoleate:lipid-hydroperoxide oxidoreductase (9,10-epoxidising) (rxn16303): Lipid hydroperoxide + 18-Hydroxyoleate <=> Alcohol + 9,10-Epoxy-18-hydroxystearate. EC 1.11.2.3
27. 9,10-epoxystearate hydrolase (rxn16305): H2O + cis-9,10-Epoxystearic acid <=> 9,10-Dihydroxystearate. EC 3.3.2.-; dG'0 3.8 +/- 0.7 kcal/mol (eQuilibrator)
28. 9,10-epoxystearate hydrolase (rxn16306): H2O + cis-9,10-Epoxystearic acid <=> 9,10-Dihydroxystearic acid. EC 3.3.2.-; dG'0 3.8 +/- 0.7 kcal/mol (eQuilibrator)
29. 9,10-epoxystearate hydrolase (rxn16307): H2O + cis-9,10-Epoxystearic acid <=> (9S,10S)-9,10-Dihydroxyoctadecanoate. EC 3.3.2.-; dG'0 3.8 +/- 0.7 kcal/mol (eQuilibrator)
30. R09474 (rxn16316): Long-chain acyl-CoA <=> Wax ester. EC 2.3.1.20

The KEGG pathway above is Cutin, suberine and wax biosynthesis.